Operon: topA
Organism: Escherichia coli K-12 MG1655
Source: RegulonDB 14.5
Location: 1331048-1333645, forward strand
Promoter sequences: the transcription start is the capital letter

Genes in order:
1. topA (b1274): DNA topoisomerase I

Transcription units:
- topA, from promoter topAp1 (sigma32), start -68 from topA, sequence tcgtgaacagagtcacgacaaggggttgatatccgcagagagcgagtccatatcggtaacTcgttgccagtggaaggttta; activated by Fis; repressed by Fis. Weak evidence.
- topA, from promoter topAp2 (sigma70), start -165 from topA, sequence cgtcaatctggcaatagatttgcttgacattcgaccaaaattccgtcgtgctatagcgccTgtaggccaagacctgttaac. Weak evidence.
- topA, from promoter topAp3 (sigma70), start -200 from topA, sequence cgtatcggattttatcaggtacagtgtgacgctttcgtcaatctggcaatagatttgcttGacattcgaccaaaattccgt. Weak evidence.
- topA, from promoter topAp4 (sigma70), start -230 from topA, sequence aactttggattttgcatgctaataaagttgcgtatcggattttatcaggtacagtgtgacGctttcgtcaatctggcaata; repressed by Fis. Weak evidence.
- topA, from promoter topAp5 (sigma70), start -259 from topA, sequence cacgctggtggcaagagcgccttactggcaactttggattttgcatgctaataaagttgcGtatcggattttatcaggtac. Weak evidence.
- topA, from promoter topAp (sigma38), start -259 from topA, sequence cacgctggtggcaagagcgccttactggcaactttggattttgcatgctaataaagttgcGtatcggattttatcaggtac. Weak evidence.
